EMB (Homo sapiens): relations recorded in Comparative Toxicogenomics Database

EMB is affected by 1-chloro-2,4-dinitrobenzene [PMID 17374397]; 2-palmitoylglycerol [PMID 37199045]; 4-(ethoxymethylene)-2-phenyloxazol-5-one [PMID 17374397]; Copper [PMID 20971185]; Lactic Acid [PMID 30851411]; N(alpha)-methyl-L-tryptophan [PMID 31054353]; all-trans-retinoic acid [PMID 33167477]; aristolochic acid A [PMID 33212167]; benzo[a]pyrene [PMID 27901495]; calcitriol [PMID 16002434]; cylindrospermopsin [PMID 24921660]; disodium selenite [PMID 18175754]; eugenol [PMID 17374397]; methylparaben [PMID 31745603]; nickel atom [PMID 14575637]; nickel sulfate [PMID 17374397]; paracetamol [PMID 29067470]; potassium chromate [PMID 22714537]; sodium arsenite [PMID 22714537, 37682722]; sunitinib [PMID 31533062]; testosterone [PMID 33359661]; trichostatin A [PMID 14575637].